Regulog: EbgR - Enterobacteriales
Species: Enterobacteriales
Database: RegPrecise 3
Biological process: Galactosides utilization
Effector: Beta-galactosides
Regulator family: LacI
Regulator type: Transcription factor
Regulation mode: repressor
Genomes: Serratia proteamaculans 568 (6 genes); Escherichia coli str. K-12 substr. MG1655 (6 genes)
Most common sites: GTGAATTTTACTAAATATTTA, GTATTTTTTACTAAATATTTT, AAAATATTTAGTAAAAAATAC, CTACTTTTTAGTAAAAATTTT, TAAAATTTTACTAAACTATAG

Regulated gene orthologs, most conserved first:
- ebgA (Evolved beta-D-galactosidase, alpha subunit): 2 of 2 genomes (Spro_1973, b3076)
- ebgC (Evolved beta-D-galactosidase, beta subunit): 2 of 2 genomes (Spro_1974, b3077)
- ygjI (predicted beta-galactoside transporter, AAP family): 2 of 2 genomes (Spro_1975, b3078)
- ygjJ (hypothetical protein): 2 of 2 genomes (Spro_1971, b3079)
- ygjK (predicted glycosyl hydrolase): 2 of 2 genomes (Spro_1970, b3080)
- ebgR (Evolved beta-D-galactosidase transcriptional repressor, LacI family): 2 of 2 genomes (Spro_1972, b3075)
